MAP4K3
Type: protein
Organism: Homo sapiens
Identifier: Q8IVH8
Protein name: Mitogen-activated protein kinase kinase kinase kinase 3

Targets:
MAP4K3 up-regulates the activity of IQGAP1 by phosphorylation at Ser480. PMID 31431460
MAP4K3 up-regulates MAP3K1 by phosphorylation. PMID 9820741
MAP4K3 up-regulates MAP4K3 by phosphorylation at Ser170. PMID 20227368
MAP4K3 up-regulates PRKCQ by phosphorylation at Thr538. PMID 21983831
MAP4K3 down-regulates the activity of TFEB by phosphorylation at Ser3. PMID 29507340